Paraoxon
Sus scrofa, Comparative Toxicogenomics Database, MeSH D010261

Paraoxon results in decreased activity of protein:
- ACHE (PMID 19428926)
- BCHE (PMID 4631366)

Interactions in context:
- asoxime chloride inhibits the reaction [Paraoxon results in decreased activity of ACHE protein] (PMID 19428926, 20156534, 20971170)
- N,N'-monomethylenebis(pyridiniumaldoxime) inhibits the reaction [Paraoxon results in decreased activity of ACHE protein] (PMID 20971170)
- Obidoxime Chloride inhibits the reaction [Paraoxon results in decreased activity of ACHE protein] (PMID 19428926, 20156534, 20971170)
- pralidoxime inhibits the reaction [Paraoxon results in decreased activity of ACHE protein] (PMID 20971170)
